6 reactions in ModelSEED biochemistry, ordered through shared intermediates.

1. rxn14080 | trans,trans-Farnesyl-diphosphate diphosphohydrolase | H2O + Farnesyldiphosphate => PPi + 2-trans,6-trans-Farnesol | EC 3.1.7.6
2. rxn02337 | 2-trans,6-trans-farnesol:NADP+ 1-oxidoreductase | NADP + 2-trans,6-trans-Farnesol <=> NADPH + H+ + 2-trans,6-trans-Farnesal | EC 1.1.1.216; dG'0 6.9 +/- 0.3 kcal/mol (eQuilibrator)
3. rxn19111 | RXN-11619.c | H2O + NAD + 2-trans,6-trans-Farnesal => NADH + 2 H+ + Farnesoic acid | EC 1.2.1.3, 1.2.1.94; dG'0 -8.6 +/- 0.4 kcal/mol (eQuilibrator)
4. rxn22125 | RXN-11770.c | NADPH + O2 + H+ + Farnesoic acid => H2O + NADP + Juvenile hormone III acid | EC 1.14.13.-
5. rxn11537 | R08151 | S-Adenosyl-L-methionine + Juvenile hormone III acid <=> S-Adenosyl-homocysteine + Juvenile hormone III | EC 2.1.1.-
6. rxn46921 | unnamed reaction | O2 + Farnesoic acid + Reduced flavin <=> H2O + H+ + Flavin + Juvenile hormone III acid | EC 1.14.14.128

Name of this MetaCyc pathway: juvenile hormone III biosynthesis II
Classes: juvenile hormone III biosynthesis; Sesquiterpenoid Biosynthesis; Hormone Biosynthesis; Terpenoid Biosynthesis; Secondary Metabolite Biosynthesis